Pathway figure: Integrated Bioinformatics for Radiation-Induced Pathway Analysis from Proteomics and Microarray Data
Paper: Integrated Bioinformatics for Radiation-Induced Pathway Analysis from Proteomics and Microarray Data. Zhang-Zhi Hu, et al. J Proteomics Bioinform. 2008 May;1(2):47-60. PMC2603135, F5
Automatic matches of the figure's words to Homo sapiens gene names (unchecked): GTF3C5, RRM2, GAS7, HDAC1, STAM, KLK4, ANAPC4, MTDH, ZNF175, DDIT4, UTS2, COMT, GART, TAF1A, KHSRP

Caption: Networks were generated using the Ingenuity tool for both proteomic and microarray data from this study. The networks shown were merged from three subnetworks, one containing RRM2 and HDAC1, one with p53, and the third with BRCA1. The protein or gene nodes encircled with orange line are those differentially expressed from this study. The lines (edges) connecting nodes are associations for proteins or genes based on the Ingenuity knowledgebase, which encompasses interaction, binding, activation, inhibition, etc. Gray lines are protein/gene associations within the initial subnetworks, while orange lines depict relations to linking the subnetworks. Solid lines are for direct and broken ones for indirect associations.
